Pathway figure: ER stress unfolded protein response (UPR) pathways triggering autophagy
Paper: Canonical and Noncanonical Autophagy as Potential Targets for COVID-19. Melissa Bello-Perez, et al. Cells. 2020 Jul;9(7):1619. PMC7408018, F2
Automatic matches of the figure's words to Homo sapiens gene names (unchecked): ATF6, ATF4, XBP1, DDIT3, BCL2, ATG16L1, BECN1, MTOR

Caption: Diagram of the ER stress unfolded protein response (UPR) pathways triggering autophagy. ER stress can activate autophagy through three different UPR branches: EIF2AK3/PERK, ERN/IRE1 and/or the ATF6 signaling pathway. EIF2AK3/PERK induces autophagy by activating the ATG16L1 complex through ATF4 or by inducing DDIT3/CHOP expression, which indirectly causes BECN1 dissociation from BCL2. ERN/IRE1, through MAPK/JNK, mediates the phosphorylation of BCL2, which causes its dissociation from BECN1. The XBP1 branch enhances the formation of LC3-II. The ATF6 pathway also induces autophagy by inhibiting phosphorylation at the AKT-MTOR pathway. Abbreviations: AKT/PKB, AKT serine-threonine kinase; ATF4/6, activating transcription factor 4/6; DDIT3/CHOP/GADD153, DNA damage inducible transcript 3; EIF2AK3/PERK, eukaryotic translation initiation factor 2 alpha kinase 3; ERN/IRE1, endoplasmic reticulum to nucleus signaling 1; MAPK/JNK, mitogen-activated protein kinase and XBP1, X-box binding protein 1.
